Reaction: H2O + 2(S)-[Guanosyl-5'-(phosphorylamino)]-3-(3-indolyl)propionic acid methyl ester <-> GMP + L-Tryptophan methylester (SABIO-RK)
MetaNetX Reaction: MNXR131390

Escherichia coli: Hydrolases (EC 3), hinT (P0ACE7). Source: Phosphoramidate pronucleotides: a comparison of the phosphoramidase substrate specificity of human and Escherichia coli histidine triad nucleotide binding proteins (PMID 17217311).
  H2O + 2(S)-[Guanosyl-5'-(phosphorylamino)]-3-(3-indolyl)propionic acid methyl ester => GMP + L-Tryptophan methylester; rate law Michaelis-Menten; recombinant; pH 7.2, 25 °C; Km(2(S)-[Guanosyl-5'-(phosphorylamino)]-3-(3-indolyl)propionic acid methyl ester) 3.2e-05 ± 3e-06 M, kcat 0.5 ± 0.02 s^-1, kcat/Km(2(S)-[Guanosyl-5'-(phosphorylamino)]-3-(3-indolyl)propionic acid methyl ester) 1.6e+04 ± 2000 M^-1 s^-1, concentration(2(S)-[Guanosyl-5'-(phosphorylamino)]-3-(3-indolyl)propionic acid methyl ester) 4e-06 to 5e-05 M
Homo sapiens: Hydrolases (EC 3), HINT1 (P49773). Source: Phosphoramidate pronucleotides: a comparison of the phosphoramidase substrate specificity of human and Escherichia coli histidine triad nucleotide binding proteins (PMID 17217311).
  H2O + 2(S)-[Guanosyl-5'-(phosphorylamino)]-3-(3-indolyl)propionic acid methyl ester => GMP + L-Tryptophan methylester; tissue CEM cell; rate law Michaelis-Menten; recombinant; pH 7.2, 25 °C; concentration(2(S)-[Guanosyl-5'-(phosphorylamino)]-3-(3-indolyl)propionic acid methyl ester) 4e-06 to 5e-05 M, Km(2(S)-[Guanosyl-5'-(phosphorylamino)]-3-(3-indolyl)propionic acid methyl ester) 3.1e-05 ± 1e-06 M, kcat/Km(2(S)-[Guanosyl-5'-(phosphorylamino)]-3-(3-indolyl)propionic acid methyl ester) 230 ± 10 M^-1 s^-1, kcat 0.0071 ± 0.002 s^-1